iEC1344_C: Cofactor and Prosthetic Group Biosynthesis (part 2 of 2)
Organism: Escherichia coli C
226 reactions and 178 genes.
The model file names no subsystems; reactions are grouped by the subsystem or pathway that their identifiers have in BiGG, VMH, KEGG or MetaCyc, so a group may be only a fragment of its pathway.

- ATP + L-Glutamate + TRNA (Glu) => AMP + L-Glutamyl-tRNA(Glu) + Diphosphate in the cytosol. Glutamyl-tRNA synthetase (EC 6.1.1.17, 6.1.1.24), encoded by GltX.
- L-Glutamyl-tRNA(Glu) + H+ + NADPH => L-Glutamate 1-semialdehyde + NADP+ + TRNA (Glu) in the cytosol. Glutamyl-tRNA reductase (EC 1.2.1.70), encoded by HemA.
- L-Glutamate 1-semialdehyde <=> 5-Amino-4-oxopentanoate in the cytosol. Glutamate-1-semialdehyde aminotransferase (EC 5.4.3.8), encoded by HemL.
- 2 5-Amino-4-oxopentanoate => 2 H2O + H+ + Porphobilinogen in the cytosol. Porphobilinogen synthase (EC 4.2.1.24), encoded by HemB.
- H2O + 4 Porphobilinogen => Hydroxymethylbilane + 4 Ammonium in the cytosol. Hydroxymethylbilane synthase (EC 2.5.1.61, 4.3.1.8), encoded by HemC.
- Hydroxymethylbilane => H2O + Uroporphyrinogen III in the cytosol. Uroporphyrinogen-III synthase (EC 4.2.1.75), encoded by HemD.
- 2 S-Adenosyl-L-methionine + Uroporphyrinogen III => 2 S-Adenosyl-L-homocysteine + Dihydrosirohydrochlorin + H+ in the cytosol. Uroporphyrinogen methyltransferase (EC 2.1.1.107), encoded by HemX or CysG.
- Dihydrosirohydrochlorin + NAD+ => H+ + NADH + Sirohydrochlorin in the cytosol. Sirohydrochlorin dehydrogenase (NAD) (EC 1.3.1.76), encoded by CysG.
- 4 H+ + Uroporphyrinogen III => 4 CO2 + Coproporphyrinogen III in the cytosol. Uroporphyrinogen decarboxylase (uroporphyrinogen III) (EC 4.1.1.37), encoded by HemE.
- Coproporphyrinogen III + 2 H+ + O2 => 2 CO2 + 2 H2O + Protoporphyrinogen IX in the cytosol. Coproporphyrinogen oxidase (O2 required) (EC 1.3.3.3), encoded by HemF.
- 1.5 O2 + Protoporphyrinogen IX => 3 H2O + Protoporphyrin in the cytosol. Protoporphyrinogen oxidase (aerobic) (EC 1.3.3.4), encoded by HemG.
- 3 Fumarate + Protoporphyrinogen IX => Protoporphyrin + 3 Succinate in the cytosol. Protoporphyrinogen oxidase (anaerobic) (EC 1.3.3.4), encoded by HemG.
- 2 S-Adenosyl-L-methionine + Coproporphyrinogen III => 2 CO2 + 2 5'-Deoxyadenosine + 2 L-Methionine + Protoporphyrinogen IX in the cytosol. Oxygen Independent coproporphyrinogen-III oxidase (EC 1.3.98.3, 1.3.99.22), encoded by HemN.
- L-Glutamate + 2-Oxo-3-hydroxy-4-phosphobutanoate <=> 2-Oxoglutarate + O-Phospho-4-hydroxy-L-threonine in the cytosol. O-Phospho-4-hydroxy-L-threonine:2-oxoglutarate aminotransferase (EC 2.6.1.52), encoded by SerC.
- 2-Oxoglutarate + H+ + Isochorismate => 2-succinyl-5-enolpyruvyl-6-hydroxy-3-cyclohexene-1-carboxylate + CO2 in the cytosol. 2-succinyl-5-enolpyruvyl-6-hydroxy-3-cyclohexene-1-carboxylate synthase (EC 2.2.1.9), encoded by MenD.
- 2-succinyl-5-enolpyruvyl-6-hydroxy-3-cyclohexene-1-carboxylate => 2-Succinyl-6-hydroxy-2,4-cyclohexadiene-1-carboxylate + Pyruvate in the cytosol. 2-succinyl-6-hydroxy-2,4-cyclohexadiene 1-carboxylate synthase (EC 4.2.99.20), encoded by MenH.
- H2O + O-Phospho-4-hydroxy-L-threonine => 4-Hydroxy-L-threonine + Phosphate in the cytosol. 4-Hydroxy-L-threonine synthase (EC 4.2.3.1), encoded by ThrC.
- 5-amino-1-(5-phospho-D-ribosyl)imidazole + H2O + NAD+ => 4-Amino-2-methyl-5-phosphomethylpyrimidine + 2 Formate + 3 H+ + NADH in the cytosol. 4-amino-2-methyl-5-phosphomethylpyrimidine synthetase, encoded by ThiC.
- 4-Amino-2-methyl-5-phosphomethylpyrimidine + ATP => 2-Methyl-4-amino-5-hydroxymethylpyrimidine diphosphate + ADP in the cytosol. Phosphomethylpyrimidine kinase (EC 2.7.4.7), encoded by ThiD.
- 2-Methyl-4-amino-5-hydroxymethylpyrimidine diphosphate + H2O => 4-Amino-2-methyl-5-phosphomethylpyrimidine + H+ + Phosphate in the cytosol. 2-Methyl-4-amino-5-hydroxymethylpyrimidine diphosphatase, encoded by Cof or NudJ.
- D-biotin d-sulfoxide + H+ + NADH => Biotin + H2O + NAD+ in the cytosol. Biotin sulfoxide reductase, encoded by BisC.
- D-biotin d-sulfoxide + H+ + NADPH => Biotin + H2O + NADP+ in the cytosol. Biotin sulfoxide reductase (EC 1.-.-.-), encoded by BisC.
- Chorismate => 4-Hydroxybenzoate + Pyruvate in the cytosol. Chorismate pyruvate lyase (EC 4.1.3.40), encoded by UbiC.
- ATP + Cobinamide + H+ <=> Adenosyl cobinamide + Inorganic triphosphate in the cytosol. Cobinamide adenyltransferase (EC 2.5.1.17), encoded by BtuR.
- Adenosyl cobinamide + ATP => Adenosyl cobinamide phosphate + ADP + H+ in the cytosol. Adenosyl cobinamide kinase (EC 2.7.1.156), encoded by CobU.
- Adenosyl cobinamide phosphate + GTP + H+ => Adenosine-GDP-cobinamide + Diphosphate in the cytosol. Adenosyl cobinamide phosphate guanyltransferase (EC 2.7.7.62), encoded by CobU.
- Adenosine-GDP-cobinamide + N1-(alpha-D-ribosyl)-5,6-dimethylbenzimidazole => Adenosylcobalamin + GMP + H+ in the cytosol. Adenosylcobalamin 5'-phosphate synthase (EC 2.7.8.26), encoded by CobS.
- ATP + Cob(I)alamin + H+ <=> Adenosylcobalamin + Inorganic triphosphate in the cytosol. Cob(I)alamin adenosyltransferase (EC 2.5.1.17), encoded by BtuR.
- GTP + H2O => Cyclic pyranopterin monophosphate + Diphosphate in the cytosol. Cyclic pyranopterin monophosphate synthase (EC 4.1.99.18), encoded by MoaA and MoaC.
- D-Ribulose 5-phosphate => 3,4-dihydroxy-2-butanone 4-phosphate + Formate + H+ in the cytosol. 3,4-Dihydroxy-2-butanone-4-phosphate synthase (EC 4.1.99.12), encoded by RibB.
- 4-(1-D-Ribitylamino)-5-aminouracil + 3,4-dihydroxy-2-butanone 4-phosphate => 6,7-Dimethyl-8-(1-D-ribityl)lumazine + 2 H2O + Phosphate in the cytosol. Riboflavin synthase (EC 2.5.1.9, 2.5.1.78), encoded by RibC.
- 2 6,7-Dimethyl-8-(1-D-ribityl)lumazine => 4-(1-D-Ribitylamino)-5-aminouracil + Riboflavin in the cytosol. Riboflavin synthase (EC 2.5.1.9), encoded by RibE.
- H+ + NADPH + Riboflavin => NADP+ + Reduced riboflavin in the cytosol. Flavin reductase (EC 1.5.1.41, 1.5.1.30), encoded by Fre or (CysI and CysJ).
- H+ + NADH + Riboflavin => NAD+ + Reduced riboflavin in the cytosol. Flavin reductase (NAD) (EC 1.5.1.41, 1.5.1.36), encoded by Fre.
- ATP + Riboflavin => ADP + FMN + H+ in the cytosol. Riboflavin kinase (EC 2.7.1.26), encoded by RibF.
- ATP + FMN + H+ => FAD + Diphosphate in the cytosol. FMN adenylyltransferase (EC 2.7.7.2), encoded by RibF.
- FMN + H+ + NADH => Reduced FMN + NAD+ in the cytosol. FMN reductase (EC 1.5.1.41, 1.5.1.42, 1.5.1.36, 1.5.1.39, 1.5.1.-), encoded by SsuE or Fre.
- FMN + H+ + NADPH => Reduced FMN + NADP+ in the cytosol. FMN reductase (EC 1.5.1.38, 1.5.1.39, 1.5.1.-), encoded by Fre or SsuE or (CysI and CysJ).
- 2,3-dihydroxybenzoylserine + H2O => 2,3-Dihydroxybenzoate + L-Serine in the cytosol. 2,3-dihydroxybenzoylserine hydrolase, no gene assigned.
- 2,3-Dihydro-2,3-dihydroxybenzoate + NAD+ <=> 2,3-Dihydroxybenzoate + H+ + NADH in the cytosol. 2,3-dihydro-2,3-dihydroxybenzoate dehydrogenase (EC 1.3.1.28), encoded by EntA.
- 2,3-Dihydroxybenzoate + ATP + H+ => (2,3-Dihydroxybenzoyl)adenylate + Diphosphate in the cytosol. 2,3-dihydroxybenzoate adenylate synthase (EC 2.7.7.58), encoded by EntE.
- 3 (2,3-Dihydroxybenzoyl)adenylate + 3 L-seryl-AMP => 6 AMP + Enterochelin + 9 H+ in the cytosol. Enterochelin synthase, encoded by EntD.
- ATP + H+ + L-Serine <=> Diphosphate + L-seryl-AMP in the cytosol. (L-seryl)adenylate synthase, encoded by EntF.
- ATP + 1-deoxy-D-xylulose => ADP + 1-deoxy-D-xylulose 5-phosphate + H+ in the cytosol. 1-Deoxy-D-xylulose kinase (EC 2.7.1), encoded by XylB.
- D-Erythrose 4-phosphate + H2O + NAD+ <=> 4-Phospho-D-erythronate + 2 H+ + NADH in the cytosol. Erythrose 4-phosphate dehydrogenase (EC 1.2.1.72), encoded by Epd or GapA.
- 4-Phospho-D-erythronate + NAD+ <=> H+ + NADH + 2-Oxo-3-hydroxy-4-phosphobutanoate in the cytosol. Erythronate 4-phosphate (4per) dehydrogenase (EC 1.1.1.290), encoded by PdxB.
- FAD + H+ + NADH => FADH2 + NAD+ in the cytosol. FAD reductase (EC 1.5.1.37, 1.5.1.36, 1.5.1.45), encoded by Fre.
- FAD + H+ + NADPH => FADH2 + NADP+ in the cytosol. FAD reductase (EC 1.5.1.45, 1.5.1.30), encoded by CysI and CysJ.
- L-Aspartate + H+ => Beta-Alanine + CO2 in the cytosol. Aspartate 1-decarboxylase (EC 4.1.1.15, 4.1.1.11), encoded by PanD.
- Beta-Alanine + ATP + (R)-Pantoate => AMP + H+ + (R)-Pantothenate + Diphosphate in the cytosol. Pantothenate synthase (EC 6.3.2.1), encoded by PanC.
- ATP + (R)-Pantothenate => D-4'-Phosphopantothenate + ADP + H+ in the cytosol. Pantothenate kinase (EC 2.7.1.33), encoded by CoaA.
- D-4'-Phosphopantothenate + CTP + L-Cysteine => N-((R)-4-Phosphopantothenoyl)-L-cysteine + CMP + H+ + Diphosphate in the cytosol. Phosphopantothenate-cysteine ligase (EC 6.3.2.5), encoded by Dfp.
- N-((R)-4-Phosphopantothenoyl)-L-cysteine + H+ => CO2 + Pantetheine 4'-phosphate in the cytosol. Phosphopantothenoylcysteine decarboxylase (EC 4.1.1.36), encoded by Dfp.
- ATP + H+ + Pantetheine 4'-phosphate => Dephospho-CoA + Diphosphate in the cytosol. Pantetheine-phosphate adenylyltransferase (EC 2.7.7.3), encoded by CoaD.
- ATP + Dephospho-CoA => ADP + CoA + H+ in the cytosol. Dephospho-CoA kinase (EC 2.7.1.24), encoded by CoaE.
- L-Aspartate + Ubiquinone-8 => H+ + Iminoaspartate + Ubiquinol-8 in the cytosol. L-aspartate oxidase, encoded by NadB.
- Dihydroxyacetone phosphate + Iminoaspartate => 2 H2O + Phosphate + Quinolinate in the cytosol. Quinolinate synthase (EC 2.5.1.72), encoded by NadA.
- 2 H+ + 5-Phospho-alpha-D-ribose 1-diphosphate + Quinolinate => CO2 + Nicotinate D-ribonucleotide + Diphosphate in the cytosol. Nicotinate-nucleotide diphosphorylase (carboxylating) (EC 2.4.2.19), encoded by NadC.
- 5,6-Dimethylbenzimidazole + Nicotinate D-ribonucleotide => N1-(5-Phospho-alpha-D-ribosyl)-5,6-dimethylbenzimidazole + H+ + Nicotinate in the cytosol. Nicotinate-nucleotide dimethylbenzimidazole phosphoribosyltransferase (EC 2.4.2.21), encoded by CobT.
- N1-(5-Phospho-alpha-D-ribosyl)-5,6-dimethylbenzimidazole + H2O => Phosphate + N1-(alpha-D-ribosyl)-5,6-dimethylbenzimidazole in the cytosol. Alpha-ribazole 5-phosphate phosphatase (EC 3.1.3.73), encoded by CobC.
- ATP + H2O + Nicotinate + 5-Phospho-alpha-D-ribose 1-diphosphate => ADP + Nicotinate D-ribonucleotide + Phosphate + Diphosphate in the cytosol. Nicotinic acid mononucleotide pyrophosphorylase (EC 6.3.4.21), encoded by PncB.
- L-Aspartate + Menaquinone 8 => H+ + Iminoaspartate + Menaquinol 8 in the cytosol. L-aspartate oxidase, encoded by NadB.
- L-Aspartate + Fumarate => H+ + Iminoaspartate + Succinate in the cytosol. L-aspartate oxidase (EC 1.5.99), encoded by NadB.
- L-Aspartate + O2 => Hydrogen peroxide + H+ + Iminoaspartate in the cytosol. L-aspartate oxidase (EC 1.4.3.16), encoded by NadB.
- ATP + GDP => AMP + H+ + Guanosine 3',5'-bis(diphosphate) in the cytosol. GDP diphosphokinase (EC 2.7.6.5), encoded by RelA or SpoT.
- H2O + Guanosine 3',5'-bis(diphosphate) => GDP + Diphosphate in the cytosol. Guanosine-3',5'-bis(diphosphate) 3'-diphosphatase (EC 3.1.7.2), encoded by SpoT.
- Chorismate <=> Isochorismate in the cytosol. Isochorismate synthase (EC 5.4.4.2), encoded by MenF.
- H2O + Isochorismate => 2,3-Dihydro-2,3-dihydroxybenzoate + Pyruvate in the cytosol. Isochorismatase (EC 3.3.2.1), encoded by EntB.
- Chorismate => Isochorismate in the cytosol. Isochorismate synthase (EC 5.4.4.2), encoded by EntC.
- 4-Methyl-5-(2-hydroxyethyl)-thiazole + ATP => 4-Methyl-5-(2-phosphoethyl)-thiazole + ADP + H+ in the cytosol. Hydroxyethylthiazole kinase (EC 2.7.1.50), encoded by ThiM.
- 4-Amino-5-hydroxymethyl-2-methylpyrimidine + ATP => 4-Amino-2-methyl-5-phosphomethylpyrimidine + ADP + H+ in the cytosol. Hydroxymethylpyrimidine kinase (ATP) (EC 2.7.1.49), encoded by ThiD or PdxK.
- ATP + Lipoate => Lipoyl-AMP + Diphosphate in the cytosol. Lipoate-ATP adenylate transferase (EC 6.3.1.20, 2.7.7.63), encoded by LplA.
- Lipoyl-AMP => AMP + Lipoate (protein bound) in the cytosol. Lipoyl-adenylate protein ligase, encoded by LplA.
- H+ + Octanoyl-ACP (n-C8:0ACP) => Acyl carrier protein + Octanoate (protein bound) in the cytosol. Lipoyl(octanoyl) transferase, encoded by LipB.
- S-Adenosyl-L-methionine + Malonyl CoA => S-Adenosyl-L-homocysteine + Malonyl-CoA methyl ester in the cytosol. Malonyl-CoA methyltransferase, encoded by BioC.
- H+ + Malonyl-[acyl-carrier protein] + Malonyl-CoA methyl ester => CO2 + CoA + 3-Oxo-glutaryl-[acyl-carrier protein] methyl ester in the cytosol. 3-Oxo-glutaryl-[ACP] methyl ester synthase, encoded by FabH.
- H+ + NADPH + 3-Oxo-glutaryl-[acyl-carrier protein] methyl ester => 3-Hydroxyglutaryl-[acyl-carrier protein] methyl ester + NADP+ in the cytosol. 3-Oxo-glutaryl-[ACP] methyl ester reductase, encoded by FabG.
- 3-Hydroxyglutaryl-[acyl-carrier protein] methyl ester => Enoylglutaryl-[acyl-carrier protein] methyl ester + H2O in the cytosol. 3-Oxo-glutaryl-[ACP] methyl ester dehydratase (EC 4.2.1.59), encoded by FabZ.
- Enoylglutaryl-[acyl-carrier protein] methyl ester + H+ + NADPH => Glutaryl-[acyl-carrier protein] methyl ester + NADP+ in the cytosol. Enoylglutaryl-[ACP] methyl ester reductase (EC 1.3.1.10), encoded by FabI.
- Glutaryl-[acyl-carrier protein] methyl ester + H+ + Malonyl-[acyl-carrier protein] => Acyl carrier protein + CO2 + 3-Oxo-pimeloyl-[acyl-carrier protein] methyl ester in the cytosol. 3-Oxo-pimeloyl-[ACP] methyl ester synthase, encoded by FabB.
- H+ + NADPH + 3-Oxo-pimeloyl-[acyl-carrier protein] methyl ester => 3-Hydroxypimeloyl-[acyl-carrier protein] methyl ester + NADP+ in the cytosol. 3-Oxo-pimeloyl-[ACP] methyl ester reductase, encoded by FabG.
- 3-Hydroxypimeloyl-[acyl-carrier protein] methyl ester => Enoylpimeloyl-[acyl-carrier protein] methyl ester + H2O in the cytosol. 3-Oxo-pimeloyl-[ACP] methyl ester dehydratase (EC 4.2.1.59), encoded by FabZ.
- Enoylpimeloyl-[acyl-carrier protein] methyl ester + H+ + NADPH => NADP+ + Pimeloyl-[acyl-carrier protein] methyl ester in the cytosol. Enoylpimeloyl-[ACP] methyl ester reductase (EC 1.3.1.10), encoded by FabI.
- H2O + Pimeloyl-[acyl-carrier protein] methyl ester => Methanol + Pimeloyl-[acyl-carrier protein] in the cytosol. Pimeloyl-[ACP] methyl ester esterase (EC 3.1.1.85), encoded by BioH.
- 3-Methyl-2-oxobutanoate + H2O + 5,10-Methylenetetrahydrofolate => 2-Dehydropantoate + 5,6,7,8-Tetrahydrofolate in the cytosol. 3-methyl-2-oxobutanoate hydroxymethyltransferase (EC 2.1.2.11), encoded by PanB.
- 2-Dehydropantoate + H+ + NADPH => NADP+ + (R)-Pantoate in the cytosol. 2-dehydropantoate 2-reductase (EC 1.1.1.169), encoded by PanE or IlvC.
- H2O + NAD+ => AMP + 2 H+ + NMN in the cytosol. NAD diphosphatase (EC 3.6.1.22, 3.6.1.9), encoded by NudC or LigA.
- ATP + H+ + NMN => NAD+ + Diphosphate in the cytosol. Nicotinamide-nucleotide adenylyltransferase (EC 2.7.7.18, 2.7.7.1), encoded by NadR or NadD.
- H2O + NMN => Ammonium + Nicotinate D-ribonucleotide in the cytosol. Nicotinamide-nucleotide amidase (EC 3.5.1.42), no gene assigned.
- H2O + NMN => H+ + Nicotinamide + Alpha-D-Ribose 5-phosphate in the cytosol. NMN nucleosidase (EC 3.2.2.14), no gene assigned.
- H2O + Nicotinamide => Nicotinate + Ammonium in the cytosol. Nicotinamidase (EC 3.5.1.19), encoded by PncA.
- ATP + NAD+ => ADP + H+ + NADP+ in the cytosol. NAD kinase (EC 2.7.1.23), encoded by NadK.
- H2O + NAD+ => ADPribose + H+ + Nicotinamide in the cytosol. NAD nucleosidase (EC 3.5.1.-, 3.2.2.5, 3.2.2.6), no gene assigned.
- H2O + NADP+ => NAD+ + Phosphate in the cytosol. NADP phosphatase (EC 3.1.3.2, 3.1.3.-, 3.1.3.1), no gene assigned.
- ATP + Deamino-NAD+ + Ammonium => AMP + H+ + NAD+ + Diphosphate in the cytosol. NAD synthase (nh3) (EC 6.3.5.1, 6.3.1.5), encoded by NadE.
- Reduced glutathione + H2O => Cys Gly + L-Glutamate in the periplasm. Glutathione hydralase (periplasmic) (EC 3.4.19.13), encoded by Ggt.
- ATP + H+ + Octanoate (n-C8:0) => AMP + Octanoate (protein bound) + Diphosphate in the cytosol. Octanoate non-lipoylated apo domain ligase, encoded by LplA.
- GTP + H2O => 2-Amino-4-hydroxy-6-(erythro-1,2,3-trihydroxypropyl)dihydropteridine triphosphate + Formate + H+ in the cytosol. GTP cyclohydrolase I (EC 3.5.4.16), encoded by FolE.
- 2-Amino-4-hydroxy-6-(erythro-1,2,3-trihydroxypropyl)dihydropteridine triphosphate + H2O => Acetaldehyde + 6-carboxy-5,6,7,8-tetrahydropterin + H+ + Inorganic triphosphate in the cytosol. 6-carboxy-5,6,7,8-tetrahydropterin synthase (EC 4.1.2.50), encoded by QueD.
- 6-carboxy-5,6,7,8-tetrahydropterin + H+ => 7-deaza-7-carboxyguanine + Ammonium in the cytosol. 7-deaza-7-carboxyguanine synthase (EC 4.3.99.3), no gene assigned.
- ATP + 7-deaza-7-carboxyguanine + Ammonium => ADP + H2O + H+ + Phosphate + 7-cyano-7-carbaguanine in the cytosol. 7-cyano-7-carbaguanine synthase (EC 6.3.4.20), encoded by QueC.
- 3 H+ + 2 NADPH + 7-cyano-7-carbaguanine => 2 NADP+ + 7-aminomethyl-7-deazaguanine in the cytosol. 7-cyano-7-deazaguanine reductase (EC 1.7.1.13), encoded by QueF.
- 2-Amino-4-hydroxy-6-(erythro-1,2,3-trihydroxypropyl)dihydropteridine triphosphate + H2O => Dihydroneopterin monophosphate + H+ + Diphosphate in the cytosol. Dihydroneopterin triphosphate pyrophosphatase (EC 3.6.1.67), encoded by MutT or NudB.
- Dihydroneopterin monophosphate + H2O => Dihydroneopterin + Phosphate in the cytosol. Dihydroneopterin monophosphate dephosphorylase (EC 3.6.1.-), no gene assigned.
- Dihydroneopterin <=> 6-hydroxymethyl dihydropterin + Glycolaldehyde in the cytosol. Dihydroneopterin aldolase reversible (EC 4.1.2.25), encoded by FolB.
- 6-hydroxymethyl dihydropterin + ATP => 6-hydroxymethyl-dihydropterin pyrophosphate + AMP + H+ in the cytosol. 6-hydroxymethyl-dihydropterin pyrophosphokinase (EC 2.7.6.3), encoded by FolK.
- Dihydroneopterin <=> Dihydromonapterin in the cytosol. Dihydroneopterin epimerase, encoded by FolB.
- Dihydromonapterin + H+ + NADPH => NADP+ + Tetrahydromonapterin in the cytosol. Dihydromonapterin reductase, encoded by FolM.
- Dihydroneopterin => 6-hydroxymethyl dihydropterin + Glycolaldehyde in the cytosol. Dihydroneopterin aldolase reversible (EC 4.1.2.25), encoded by FolB.
- 2-Amino-4-hydroxy-6-(erythro-1,2,3-trihydroxypropyl)dihydropteridine triphosphate <=> Dihydromonapterin-triphosphate in the cytosol. Dihydroneopterin triphosphate 2'-epimerase (EC 5.1.99.), encoded by FolX.
- GTP + 3 H2O => 2,5-Diamino-6-(ribosylamino)-4-(3H)-pyrimidinone 5'-phosphate + Formate + 2 H+ + Diphosphate in the cytosol. GTP cyclohydrolase II (25drapp) (EC 3.5.4.25), encoded by RibA.
- 2,5-Diamino-6-(ribosylamino)-4-(3H)-pyrimidinone 5'-phosphate + H2O + H+ => 5-Amino-6-(5'-phosphoribosylamino)uracil + Ammonium in the cytosol. Diaminohydroxyphosphoribosylaminopryrimidine deaminase (25drapp) (EC 3.5.4.26), encoded by RibD.
- 5-Amino-6-(5'-phosphoribosylamino)uracil + H+ + NADPH => 5-Amino-6-(5'-phosphoribitylamino)uracil + NADP+ in the cytosol. 5-amino-6-(5-phosphoribosylamino)uracil reductase (EC 1.1.1.193), encoded by RibD.
- 5-Amino-6-(5'-phosphoribitylamino)uracil + H2O => 4-(1-D-Ribitylamino)-5-aminouracil + Phosphate in the cytosol. Pyrimidine phosphatase (EC 3.1.3.104, 3.1.3.-), no gene assigned.
- ATP + GTP => AMP + Guanosine 3'-diphosphate 5'-triphosphate + H+ in the cytosol. GTP diphosphokinase (EC 2.7.6.5), encoded by RelA.
- Guanosine 3'-diphosphate 5'-triphosphate + H2O => GTP + Diphosphate in the cytosol. Guanosine 3'-diphosphate 5'-triphosphate 3'-diphosphatase (EC 3.1.7.2), encoded by SpoT.
- Guanosine 3'-diphosphate 5'-triphosphate + H2O => H+ + Phosphate + Guanosine 3',5'-bis(diphosphate) in the cytosol. Guanosine-5'-triphosphate,3'-diphosphate diphosphatase (EC 3.6.1.40, 3.6.1.11), encoded by Gpp.
- ATP + Thiamin => ADP + H+ + Thiamin monophosphate in the cytosol. Thiamine kinase (EC 2.7.1.89), encoded by ThiK.
- S-Adenosyl-L-methionine + NADPH + L-Tyrosine => P-Cresol + 5'-Deoxyadenosine + Dehydroglycine + H+ + L-Methionine + NADP+ in the cytosol. Tyrosine lyase (EC 4.1.99.19), encoded by ThiG.